Schematic drawing of the IGF-1, FGF, and Notch pathways implicated in osteoblast differentiation
From Osteogenesis to Diagnosis: The Role of microRNAs as Biomarkers for Osteoporosis. Qinyong You, et al. Int J Mol Sci. 2026 Feb;27(3). PMC12897868, F2

Schematic drawing of the IGF-1, FGF, and Notch pathways implicated in osteoblast differentiation. The miRNAs reported here refer to those that bind to the 3′UTR of the target protein’s mRNA. The solid arrow represent activation or positive regulation, The blocked Arrow means inhibition or negative regulation. The dashed-line blocked arrow indicates inhibition or negative regulation, but the target is not specified

Text mining of the figure suggests these Homo sapiens genes: FGF23, MIR1827, IGF1, NRARP, IRS1, PTEN, TSC1, MTOR, GSK3B, MYC, HEY, RUNX2
